Esomeprazole potassium (USAN)
KEGG drug D09339

Properties:
  Formula: C17H18N3O3S. K
  Exact mass: 383.0706
  Mol weight: 383.51

Efficacy:
  Antisecretory (gastric acid), Anti-ulcerative, Proton pump inhibitor

Targets:
  ATP4

Pathways of the targets:
  Collecting duct acid secretion (hsa04966)
  Gastric acid secretion (hsa04971)

Metabolism:
  Enzyme: CYP2C19; CYP3A4

Class:
  Gastrointestinal agent
  DG01975  Agents for peptic ulcer
  DG01646  Proton pump inhibitor (PPI)
  Metabolizing enzyme substrate
  DG01639  CYP2C19 substrate
  DG01633  CYP3A/CYP3A4 substrate
  DG02913  CYP3A4 substrate

Classification:
  Anatomical Therapeutic Chemical (ATC) classification > A ALIMENTARY TRACT AND METABOLISM > A02 DRUGS FOR ACID RELATED DISORDERS > A02B DRUGS FOR PEPTIC ULCER AND GASTRO-OESOPHAGEAL REFLUX DISEASE (GORD) > A02BC Proton pump inhibitors > A02BC05 Esomeprazole
  Drug groups > Gastrointestinal agent > DG01975  Agents for peptic ulcer > DG01646  Proton pump inhibitor (PPI) > DG00023  Esomeprazole
  Drug groups > Metabolizing enzyme substrate > DG01639  CYP2C19 substrate > DG00023  Esomeprazole
  Drug groups > Metabolizing enzyme substrate > DG01633  CYP3A/CYP3A4 substrate > DG02913  CYP3A4 substrate > DG00023  Esomeprazole
  Target-based classification of drugs > Enzymes > Hydrolases (EC3) > ATPase > ATP4
  Drug metabolizing enzymes and transporters [br08309.html] > Drug metabolizing enzymes

Comment:
  Benzimidazole derivative
  ATC code: A02BC05
  Chemical structure group: DG00023
  Product (DG00023): D01984<JP/US> D04056<US> D10120<US> D11114<US>

Cross-references:
  CAS: 161796-84-5
  PubChem: 96026019
  LigandBox: D09339
